Compound: Pyridate
KEGG compound C18803

Properties:
  Formula: C19H23ClN2O2S
  Exact mass: 378.1169
  Mol weight: 378.9161

Classification:
  Pesticides > Pesticides > Herbicides > Others

Cross-references:
  CAS: 55512-33-9
  PubChem: 124489477
  ChEBI: 81971
